Organism: Polaromonas naphthalenivorans (strain CJ2)

Member: 8-amino-7-oxononanoate synthase, gene bioF (Pnap_4032), UniProt A1VUJ6, EC 2.3.1.47
  6-carboxyhexanoyl-[ACP] + L-alanine + H(+) = (8S)-8-amino-7-oxononanoate + holo-[ACP] + CO2 [RHEA:42288]
  Cofactors: pyridoxal 5'-phosphate
  Function: Catalyzes the decarboxylative condensation of pimeloyl-[acyl-carrier protein] and L-alanine to produce 8-amino-7-oxononanoate (AON), [acyl-carrier protein], and carbon dioxide.
  Evidence for the pathway: by sequence model

Sub-pathway: biotin from 7,8-diaminononanoate
Step 2 of 2: Biotin synthase, gene bioB (Pnap_4030), UniProt A1VUJ4, EC 2.8.1.6
  (4R,5S)-dethiobiotin + (sulfur carrier)-SH + 2 reduced [2Fe-2S]-[ferredoxin] + 2 S-adenosyl-L-methionine = (sulfur carrier)-H + biotin + 2 5'-deoxyadenosine + 2 L-methionine + 2 oxidized [2Fe-2S]-[ferredoxin] [RHEA:22060]
  Cofactors: [4Fe-4S] cluster, [2Fe-2S] cluster
  Function: Catalyzes the conversion of dethiobiotin (DTB) to biotin by the insertion of a sulfur atom into dethiobiotin via a radical-based mechanism.
  Evidence for the pathway: by sequence model

Pathway: biotin biosynthesis (cofactor biosynthesis) in Polaromonas naphthalenivorans (strain CJ2).
